Organism: Streptomyces scabiei 87.22
Source: RegPrecise 3
Regulator type: Transcription factor
Size: 4 genes in 2 operons
Method: comparative genomics reconstruction; positions are relative to the first gene's start codon

Regulated operons:
- nikMN-nikiQ-nikO. Site: CTTGCAACAGACTCGCAAG at -77 (score 5.3). Genes: nikMN (SCAB_53361): Substrate-specific component NikM of nickel ECF transporter / Additional substrate-specific component NikN of nickel ECF transporter; nikiQ (SCAB_53371): Transmembrane component NikQ of energizing module of nickel ECF transporter; nikO (SCAB_53381): ATPase component NikO of energizing module of nickel ECF transporter.
- sodF. Site: GTTGCAAGTTCTTTGCAAC at -40 (score 6). Genes: sodF (SCAB_59731): Superoxide dismutase [Fe-Zn] (EC 1.15.1.1), nickel-independent isozyme.

Regulon: Nur regulon
Biological process: Nickel homeostasis
Effector: Nickel ion, (Ni2+)
Regulator family: FUR
Regulator locus tag: SCAB_49681
Regulog: Nur - Streptomycetaceae
